UNC5B: pathway-derived functional interactions
Reactome functional interaction network. Organism: Homo sapiens.

UNC5B acts on [activation] FYN, PIK3CA, PIK3R1.
UNC5B inhibits (-) [inhibition, same complex, shared input] DAPK1.
UNC5B is acted on by [catalysis] CASP3.
UNC5B is functionally linked, without direction, to [same complex, shared input] AGAP2, DCC, NTN1.